Possible Homo sapiens genes, matched automatically to the figure's text: NLRP3, F2, PFKFB3

Caption: Glycolytic reprogramming in macrophages orchestrates NLRP3 inflammasome activation in ALI/ARDS. Adverse stimuli could activate toll‐like, TNF, and IL‐1 receptors, subsequently leading to the transcriptional activation of pro‐IL‐1β, pro‐IL‐18, NLRP3 and HIF‐1α in an NF‐κB‐dependent manner. Schematic representation of the possible mechanism of glycolysis regulates NLRP3 inflammasome in macrophages. HIF‐1a is a key regulator of glycolysis during hypoxia, upregulate the coding of aerobic glycolysis enzyme at the transcription level in macrophages. Several catalytic enzymes within the glycolytic pathway, including HK, PFKFB3 and PKM, along with accumulated mtDNA, could facilitate the activation of the NLRP3 inflammasome and subsequent secretion of inflammatory cytokines. This process may also be regulated by the mTOR and cGAS pathways. Disrupted mitochondrial homeostasis can result in the accumulation of TCA intermediates, such as succinate and itaconate. Itaconate activates the NLRP3 inflammasome via the AMPK signalling pathway, whereas succinate promotes NLRP3 inflammasome activation through HIF‐1α, leading to the secretion of inflammatory cytokines and exacerbating lung injury. Additionally, glucose metabolic reprogramming is a pivotal factor influencing macrophage phenotype transformation. During ALI, macrophages preferentially engage in aerobic glycolysis, which facilitates their polarisation towards the M1 phenotype. This metabolic shift is associated with a disruption of the TCA cycle and compromised mitochondrial OXPHOS. Conversely, M2 macrophages exhibit a greater reliance on mitochondrial OXPHOS. HIF‐1a, hypoxia‐inducible factor‐1α; PFK, phosphofructokinase; GLUT, glucose transporter; HK, hexokinase; PFKFB3, phosphofructo‐2‐kinase/fructose‐2,6‐bisphosphatase 3; PKM2, pyruvate kinase M2; mTOR, mechanistic target of rapamycin;cGAS, cyclic guanosine monophosphate (cGAMP) synthase; AMPK, AMP‐activated protein kinase; SDH, succinate dehydrogenase; α‐KG, α‐Ketoglutaric acid; SucCoA, succinate CoA
Paper: The role of the interplay between macrophage glycolytic reprogramming and NLRP3 inflammasome activation in acute lung injury/acute respiratory distress syndrome. Lan Luo, et al. Clin Transl Med. 2024 Dec;14(12). PMC11612265, F3
Pathway figure: Glycolytic reprogramming in macrophages orchestrates NLRP3 inflammasome activation in ALI/ARDS
